The Prokaryotic Sybindin (Sybindin) Family (TC 9.B.293)
=======================================================

Transporter Classification Database family. Class 9: Incompletely Characterized Transport Systems; subclass 9.B: Putative transport proteins.

The Prokaryotic Sybindin (Sybindin) Family

This is a small family of proteins derived from uncultured archaea. Sybindin is a physiological syndecan-2 ligand on dendritic spines, the small protrusions on the surface of dendrites that receive the vast majority of excitatory synapses. The archaeal proteins may be related to the glycosyl transferases of family 9.B.142, subfamily 3.